EC 1.2.1.12: glyceraldehyde-3-phosphate dehydrogenase (phosphorylating)

Reaction catalysed:
- D-glyceraldehyde 3-phosphate + phosphate + NAD(+) = (2R)-3-phospho-glyceroyl phosphate + NADH + H(+)
Other names: GAPDH; NAD-dependent glyceraldehyde-3-phosphate dehydrogenase; triosephosphate dehydrogenase
Comments:
- Also acts very slowly on D-glyceraldehyde and some other aldehydes; thiols can replace phosphate.
Class: Oxidoreductases (EC 1.-.-.-) > Acting on the aldehyde or oxo group of donors (EC 1.2.-.-) > With NAD(+) or NADP(+) as acceptor (EC 1.2.1.-)
Rhea reactions: D-glyceraldehyde 3-phosphate + phosphate + NAD(+) = (2R)-3-phospho-glyceroyl phosphate + NADH + H(+) (RHEA:10300)
Pathways recorded on its proteins:
- Carbohydrate degradation; glycolysis; pyruvate from D-glyceraldehyde 3-phosphate (253)
- Carbohydrate biosynthesis; gluconeogenesis (2)
- Carbohydrate biosynthesis; Calvin cycle (2)

Swiss-Prot proteins (257 in 209 organisms):
- Agaricus bisporus (White button mushroom): gpd1 (P32635), gpd2 (P32636)
- Ajellomyces capsulatus (Darling's disease fungus) (Histoplasma capsulatum): GPD (Q9HFX1)
- Amanita muscaria (Fly agaric) (Agaricus muscarius): GPD (P55071)
- Antirrhinum majus (Garden snapdragon): GAPC (P25861)
- Aquifex aeolicus (strain VF5): gap (O67161)
- Arabidopsis thaliana (Mouse-ear cress): GAPC1 (P25858), GAPC2 (Q9FX54), GAPCP1 (Q9SAJ6), GAPCP2 (Q5E924)
- Aspergillus nidulans (strain FGSC A4 / ATCC 38163 / CBS 112.46 / NRRL 194 / M139) (Emericella nidulans): gpdA (P20445)
- Aspergillus niger: gpdA (Q12552)
- Aspergillus oryzae (strain ATCC 42149 / RIB 40) (Yellow koji mold): gpdA (Q9HGY7), hepG (Q2U0J7)
- Atlantibacter hermannii (Escherichia hermannii): gap (P24750)
- Atriplex nummularia (Old man saltbush) (Atriplex johnstonii): P34783
- Bacillus cereus: gap1 (Q4MQ58), gap2 (P83077)
- Bacillus subtilis (strain 168): gapA (P09124)
- Bacteroides fragilis (strain YCH46): gap (Q59199)
- Blumeria hordei (Barley powdery mildew) (Blumeria graminis f. sp. hordei): GPD (Q00640)
- Boletus edulis (King bolete): GPD (Q00301)
- Borrelia hermsii: gap (P46796)
- Borreliella burgdorferi (strain ATCC 35210 / DSM 4680 / CIP 102532 / B31) (Borrelia burgdorferi): gap (P46795)
- Bos taurus (Bovine): GAPDHS (Q2KJE5), GAPDH (P10096)
- Brugia malayi (Filarial nematode worm): G3PD (P48812)
- Buchnera aphidicola subsp. Acyrthosiphon pisum (strain APS) (Acyrthosiphon pisum symbiotic bacterium): gapA (P57384)
- Buchnera aphidicola subsp. Baizongia pistaciae (strain Bp): gapA (Q89AK1)
- Buchnera aphidicola subsp. Schizaphis graminum (strain Sg): gapA (Q07234)
- Caenorhabditis briggsae: CBG14137 (P32809), CBG14136 (P32810)
- Caenorhabditis elegans: gpd-1 (P04970), gpd-2 (P17329), gpd-3 (P17330), gpd-4 (P17331)
- Candida albicans (strain WO-1) (Yeast): TDH1 (Q92211)
- Candida glabrata (strain ATCC 2001 / BCRC 20586 / JCM 3761 / NBRC 0622 / NRRL Y-65 / CBS 138) (Yeast) (Nakaseomyces glabratus): GPD1 (Q6FPW3), GPD2 (Q6FSM4)
- Canis lupus familiaris (Dog) (Canis familiaris): GAPDH (Q28259)
- Cavia porcellus (Guinea pig): GAPDH (P70685)
- Cereibacter sphaeroides (Rhodobacter sphaeroides): gapB (P29272)
- Chattonella marina var. antiqua (Red tide flagellate) (Chattonella antiqua): C0HLQ6
- Chlamydia muridarum (strain MoPn / Nigg): gap (Q9PJN6)
- Chlamydia pneumoniae (Chlamydophila pneumoniae): gap (Q9Z7T0)
- Chlamydia trachomatis serovar D (strain ATCC VR-885 / DSM 19411 / UW-3/Cx): gap (P0CE13)
- Chlamydia trachomatis serovar L2 (strain ATCC VR-902B / DSM 19102 / 434/Bu): gap (B0B879)
- Chlamydomonas reinhardtii (Chlamydomonas smithii): GAPC (P49644)
- Chondrus crispus (Carrageen Irish moss) (Polymorpha crispa): GAPC (P34920)
- Citrobacter freundii: gap (P24748)
- Claviceps purpurea (strain 20.1) (Ergot fungus) (Sphacelia segetum): GPD-1 (Q00584)
- Clostridium acetobutylicum (strain ATCC 824 / DSM 792 / JCM 1419 / IAM 19013 / LMG 5710 / NBRC 13948 / NRRL B-527 / VKM B-1787 / 2291 / W): gap (O52631)
- Clostridium pasteurianum: gap (Q59309)
- Coccidioides immitis (strain RS) (Valley fever fungus): GPD (Q1DTF9)
- Coccidioides posadasii (strain C735) (Valley fever fungus): GPD (Q8J1H3)
- Cochliobolus heterostrophus (Southern corn leaf blight fungus) (Bipolaris maydis): GPD1 (P29497)
- Cochliobolus lunatus (Filamentous fungus) (Curvularia lunata): GPD (P28844)
- Colletotrichum gloeosporioides (Anthracnose fungus) (Glomerella cingulata): GPDA (P35143)
- Colletotrichum lindemuthianum (Bean anthracnose fungus) (Glomerella lindemuthiana): GPDA (P54117)
- Columba livia (Rock dove): GAPDH (O57479)
- Corynebacterium glutamicum (strain ATCC 13032 / DSM 20300 / JCM 1318 / BCRC 11384 / CCUG 27702 / LMG 3730 / NBRC 12168 / NCIMB 10025 / NRRL B-2784 / 534): gap (Q01651)
- Coturnix japonica (Japanese quail) (Coturnix coturnix japonica): GAPDH (Q05025)
- Craterostigma plantagineum (Blue gem) (Torenia plantagineum): GAPC (Q42671)
- Cricetulus griseus (Chinese hamster) (Cricetulus barabensis griseus): GAPDH (P17244)
- Crithidia fasciculata: GAPDG (O96423)
- Cryphonectria parasitica (Chestnut blight fungus) (Endothia parasitica): P19089
- Cryptococcus deneoformans (strain B-3501A) (Cryptococcus neoformans var. neoformans serotype D): GPD (P0CN75)
- Cryptococcus deneoformans (strain JEC21 / ATCC MYA-565) (Cryptococcus neoformans var. neoformans serotype D): GPD (P0CN74)
- Cupriavidus necator (strain ATCC 17699 / DSM 428 / KCTC 22496 / NCIMB 10442 / H16 / Stanier 337) (Ralstonia eutropha): cbbGC (P50321), cbbGP (P50322)
- Cutaneotrichosporon curvatum (Oleaginous yeast) (Cryptococcus curvatus): GPD (Q9Y796)
- Danio rerio (Zebrafish) (Brachydanio rerio): gapdh-2 (Q5MJ86), gapdh (Q5XJ10)
- Debaryomyces hansenii (strain ATCC 36239 / CBS 767 / BCRC 21394 / JCM 1990 / NBRC 0083 / IGC 2968) (Yeast) (Torulaspora hansenii): GPD (Q6BMK0)
- Dianthus caryophyllus (Carnation) (Clove pink): GAPC (P34921)
- Dictyostelium discoideum (Social amoeba): gpdA (Q94469)
- Drosophila hydei (Fruit fly): Gapdh1 (Q01597)
- Drosophila melanogaster (Fruit fly): Gapdh1 (P07486), Gapdh2 (P07487)
- Drosophila pseudoobscura pseudoobscura (Fruit fly): Gapdh2 (O44104)
- Drosophila subobscura (Fruit fly): Gapdh2 (O44105)
- Echinococcus multilocularis (Fox tapeworm): Q27652
- Eremothecium gossypii (strain ATCC 10895 / CBS 109.51 / FGSC 9923 / NRRL Y-1056) (Yeast) (Ashbya gossypii): GPD (Q757I2)
- Escherichia coli (strain K12): gapA (P0A9B2)
- Escherichia coli O157:H7: gapA (P0A9B4), gapC (P58072)
- Escherichia coli O6:H1 (strain CFT073 / ATCC 700928 / UPEC): gapA (P0A9B3)
- Escherichia fergusonii: gapA (P0C8Z1)
- Escherichia fergusonii (strain ATCC 35469 / DSM 13698 / CCUG 18766 / IAM 14443 / JCM 21226 / LMG 7866 / NBRC 102419 / NCTC 12128 / CDC 0568-73): gapA (B7LQ20)
- Felis catus (Cat) (Felis silvestris catus): GAPDH (Q9N2D5)
- Gallus gallus (Chicken): GAPDH (P00356)
- Geobacillus stearothermophilus (Bacillus stearothermophilus): gap (P00362)
- Giardia intestinalis (Giardia lamblia): GAP1 (P53429)
- Ginkgo biloba (Ginkgo) (Maidenhair tree): Q39769
- Globodera rostochiensis (Golden nematode worm) (Heterodera rostochiensis): GPD-1 (O16027)
- Glossina morsitans morsitans (Savannah tsetse fly): Gapdh (Q4U3L0)
- Gracilaria gracilis (Red alga): GAPC (P54270)
- Haemophilus influenzae (strain ATCC 51907 / DSM 11121 / KW20 / Rd): gapA (P44304)
- Helicobacter pylori (strain ATCC 700392 / 26695) (Campylobacter pylori): gapA (P55971)
- Helicobacter pylori (strain J99 / ATCC 700824) (Campylobacter pylori J99): gapA (Q9ZKT0)
- Heyndrickxia coagulans (Weizmannia coagulans): gap (P15115)
- Homarus americanus (American lobster): P00357
- Homo sapiens (Human): GAPDHS (O14556), GAPDH (P04406)
- Hordeum vulgare (Barley): GAPC (P26517), GAPC (P08477)
- Jaculus orientalis (Greater Egyptian jerboa): P80534
- Kitasatospora aureofaciens (Streptomyces aureofaciens): gap (Q59800)
- Klebsiella aerogenes (Enterobacter aerogenes): gap (P24163)
- Klebsiella pneumoniae: gap (P24164)
- Kluyveromyces lactis (strain ATCC 8585 / CBS 2359 / DSM 70799 / NBRC 1267 / NRRL Y-1140 / WM37) (Yeast) (Candida sphaerica): GAP1 (P17819), GAP2 (Q6CX23)
- Kluyveromyces marxianus (Yeast) (Candida kefyr): GAP1 (P84998), GAP2 (Q01077), GAP3 (P84999)
- Komagataella pastoris (Yeast) (Pichia pastoris): GPD (Q92263)
- Lactarius deterrimus (False saffron milkcap): GPD (P55070)
- Lactobacillus delbrueckii subsp. bulgaricus: gap (O32755)
- Lactococcus lactis subsp. lactis (strain IL1403) (Streptococcus lactis): gap (P52987)
- Leishmania mexicana: GAPC (Q01558), GAPG (Q27890)
- Lentinula edodes (Shiitake mushroom) (Lentinus edodes): gpd (Q9UR38)
- Lentinus sajor-caju (Oyster mushroom) (Pleurotus sajor-caju): GPD (Q9UW96)
- Lyophyllum shimeji (Hon-shimeji) (Tricholoma shimeji): GPD (Q92243)
- Macaca fascicularis (Crab-eating macaque) (Cynomolgus monkey): GAPDHS (Q4R3T1)
- Magnolia liliiflora (Mulan magnolia) (Yulania liliiflora): GAPC (P26518)
- Mastigamoeba balamuthi (Phreatamoeba balamuthi): GAPD (Q9N655)
- Meleagris gallopavo (Wild turkey): GAPDH (O57672)
- Mesembryanthemum crystallinum (Common ice plant) (Cryophytum crystallinum): GAPC (P17878)
- Mesocricetus auratus (Golden hamster): GAPDHS (P86211), GAPDH (P51640)
- Monascus purpureus (Red mold) (Monascus anka): GPD1 (P53430)
- Mucor circinelloides f. lusitanicus (Mucor racemosus var. lusitanicus): GPD1 (Q9C136), GPD2 (Q96UF2), GPD3 (Q96UF1)
- Mus musculus (Mouse): Gapdhs (Q64467), Gapdh (P16858)
- Mustela putorius furo (European domestic ferret) (Mustela furo): GAPDH (A3FKF7)
- Mycobacterium avium: gapA (P94915)
- Mycobacterium bovis (strain ATCC BAA-935 / AF2122/97): gap (P64179)
- Mycobacterium bovis (strain BCG / Pasteur 1173P2): gap (A0A0H3MAB5)
- Mycobacterium leprae (strain TN): gapA (P46713)
- Mycobacterium tuberculosis (strain ATCC 25618 / H37Rv): gap (P9WN83)
- Mycobacterium tuberculosis (strain CDC 1551 / Oshkosh): gap (P9WN82)
- Mycolicibacterium smegmatis (strain ATCC 700084 / mc(2)155) (Mycobacterium smegmatis): gapA (A0QWW2)
- Mycoplasmoides genitalium (strain ATCC 33530 / DSM 19775 / NCTC 10195 / G37) (Mycoplasma genitalium): gapA (P47543)
- Mycoplasmoides pneumoniae (strain ATCC 29342 / M129 / Subtype 1) (Mycoplasma pneumoniae): gapA (P75358)
- Mycosarcoma maydis (Corn smut fungus) (Ustilago maydis): GAPD (P09317)
- Naegleria fowleri (Brain eating amoeba): P83601
- Neurospora crassa (strain ATCC 24698 / 74-OR23-1A / CBS 708.71 / DSM 1257 / FGSC 987): gpd-1 (P54118)
- Nicotiana tabacum (Common tobacco): GAPC (P09094)
- Nostoc sp. (strain PCC 7120 / SAG 25.82 / UTEX 2576): gap1 (P80506), gap3 (P58559)
- Ogataea parapolymorpha (strain ATCC 26012 / BCRC 20466 / JCM 22074 / NRRL Y-7560 / DL-1) (Yeast) (Hansenula polymorpha): GPD (O59841)
- Omphalotus olearius (Jack o'lantern): GPD (Q8TFJ2)
- Onchocerca volvulus: O01360
- Oncorhynchus mykiss (Rainbow trout) (Salmo gairdneri): gapdh (O42259)
- Oryctolagus cuniculus (Rabbit): GAPDH (P46406)
- Oryza sativa subsp. indica (Rice): GAPC (A2YQT7)
- Oryza sativa subsp. japonica (Rice): GAPC1 (Q0J8A4), GAPC2 (Q7FAH2), GAPC3 (Q6K5G8)
- Ovis aries (Sheep): GAPDH (Q28554)
- Panulirus versicolor (Painted spiny lobster) (Palinurus versicolor): P56649
- Paracoccidioides lutzii (strain ATCC MYA-826 / Pb01) (Paracoccidioides brasiliensis): GPD (Q8X1X3)
- Parastagonospora nodorum (strain SN15 / ATCC MYA-4574 / FGSC 10173) (Glume blotch fungus) (Phaeosphaeria nodorum): GPD1 (Q9P8C0)
- Pelodiscus sinensis (Chinese softshell turtle) (Trionyx sinensis): GAPDH (Q5R2J2)
- Petroselinum crispum (Parsley) (Petroselinum hortense): GAPC (P26519)
- Petunia hybrida (Petunia): GAPC (P26520)
- Phaffia rhodozyma (Yeast) (Xanthophyllomyces dendrorhous): GPD (O13507)
- Phanerodontia chrysosporium (White-rot fungus) (Sporotrichum pruinosum): GPD (Q01982)
- Physcomitrium patens (Spreading-leaved earth moss) (Physcomitrella patens): GAPC (P34923)
- Phytophthora infestans (Potato late blight agent) (Botrytis infestans): GPDA (P26988)
- Pinus sylvestris (Scotch pine): GAPC (P34924)
- Pisum sativum (Garden pea) (Lathyrus oleraceus): GAPC1 (P34922)
- Podospora anserina (Pleurage anserina): GPD (P32637)
- Pongo abelii (Sumatran orangutan) (Pongo pygmaeus abelii): GAPDH (Q5RAB4)
- Priestia megaterium (strain DSM 319 / IMG 1521) (Bacillus megaterium): gap (P23722)
- Pseudescherichia vulneris (Escherichia vulneris): gap (P24751)
- Pseudomonas aeruginosa (strain ATCC 15692 / DSM 22644 / CIP 104116 / JCM 14847 / LMG 12228 / 1C / PRS 101 / PAO1): gap (P27726)
- Pseudotsuga menziesii (Douglas-fir) (Abies menziesii): P85954
- Ralstonia nicotianae (strain ATCC BAA-1114 / GMI1000) (Ralstonia solanacearum): gapA (P52694)
- Ranunculus acris (Meadow buttercup): GAPC (P26521)
- Rattus norvegicus (Rat): Gapdhs (Q9ESV6), Gapdh (P04797)
- Rhizomucor miehei: GPD (Q8NK47)
- Saccharomyces cerevisiae (strain ATCC 204508 / S288c) (Baker's yeast): TDH1 (P00360), TDH2 (P00358), TDH3 (P00359)
- Salmonella typhi: gapA (P0A1P1)
- Salmonella typhimurium (strain LT2 / SGSC1412 / ATCC 700720): gapA (P0A1P0)
- Scenedesmus vacuolatus (Green alga) (Coelastrella vacuolata): GapC (Q8VXQ8)
- Schistosoma mansoni (Blood fluke): P20287
- Schizophyllum commune (Split gill fungus): GPD (P32638)
- Schizosaccharomyces pombe (strain 972 / ATCC 24843) (Fission yeast): tdh1 (P78958), gpd3 (O43026)
- Sclerotinia sclerotiorum (White mold) (Whetzelinia sclerotiorum): GPD (Q96US8)
- Serratia marcescens: gap (P24166)
- Serratia odorifera: gap (P24753)
- Shigella flexneri: gapA (P0A9B5)
- Shimwellia blattae (Escherichia blattae): gap (P0DJO7)
- Shimwellia blattae (strain ATCC 29907 / DSM 4481 / JCM 1650 / NBRC 105725 / CDC 9005-74) (Escherichia blattae): gapA (I2BA89)
- Sinapis alba (White mustard) (Brassica hirta): GAPC (P04796)
- Sordaria macrospora (strain ATCC MYA-333 / DSM 997 / K(L3346) / K-hell): GPD (Q8WZN0)
- Spermophilus citellus (European ground squirrel) (Citellus citellus): GAPDH (Q4KYY3)
- Staphylococcus aureus: gapA (P0A038)
- Staphylococcus aureus (strain COL): gapA1 (Q5HHP5), gapA2 (Q5HF86)
- Staphylococcus aureus (strain MRSA252): gapA1 (Q6GIL8), gapA2 (Q6GG19)
- Staphylococcus aureus (strain MSSA476): gapA1 (Q6GB58), gapA2 (Q6G8N9)
- Staphylococcus aureus (strain MW2): gapA1 (P0A037), gapA2 (P64181)
- Staphylococcus aureus (strain Mu50 / ATCC 700699): gapA1 (P0A036), gapA2 (P64180)
- Staphylococcus aureus (strain N315): gapA1 (P99136), gapA2 (P99067)
- Staphylococcus epidermidis (strain ATCC 12228 / FDA PCI 1200): gapA1 (Q8CPY5), gapA2 (Q8CNY0)
- Staphylococcus epidermidis (strain ATCC 35984 / DSM 28319 / BCRC 17069 / CCUG 31568 / BM 3577 / RP62A): gapA1 (Q5HQV4), gapA2 (Q5HNL7)
- Streptococcus dysgalactiae subsp. equisimilis (Streptococcus equisimilis): gap (Q59906)
- Streptococcus pyogenes: gap (P0C0G6)
- Streptococcus pyogenes serotype M1: gap (P0C0G7)
- Streptococcus pyogenes serotype M18 (strain MGAS8232): gap (P68777)
- Streptococcus pyogenes serotype M3 (strain ATCC BAA-595 / MGAS315): gap (P0DB18)
- Streptococcus pyogenes serotype M3 (strain SSI-1): gap (P0DB19)
- Streptococcus pyogenes serotype M6 (strain ATCC BAA-946 / MGAS10394): gap (Q5XDW3)
- Streptomyces arenae: gap1 (P54226), gap2 (E3VWI2)
- Streptomyces avermitilis (strain ATCC 31267 / DSM 46492 / JCM 5070 / NBRC 14893 / NCIMB 12804 / NRRL 8165 / MA-4680): gap1 (Q82IZ2), gap2 (Q829W3)
- Streptomyces coelicolor (strain ATCC BAA-471 / A3(2) / M145): gap (Q9Z518)
- Sus scrofa (Pig): GAPDH (P00355)
- Synechocystis sp. (strain ATCC 27184 / PCC 6803 / Kazusa): gap1 (P49433)
- Taxus baccata (English yew): Q41595
- Thermotoga maritima (strain ATCC 43589 / DSM 3109 / JCM 10099 / NBRC 100826 / MSB8): gap (P17721)
- Thermus aquaticus: gap (P00361)
- Treponema pallidum (strain DSM 117211 / Nichols): gap (O83816)
- Trichoderma atroviride (Hypocrea atroviridis): gpd1 (P87197)
- Trichoderma koningii (Hypocrea koningii): gpd1 (P17729), gpd2 (P17730)
- Trichormus variabilis (strain ATCC 29413 / PCC 7937) (Anabaena variabilis): gap1 (P34916), gap3 (P34918)
- Trypanosoma brucei brucei: P10097, P22512
- Trypanosoma cruzi: P22513
- Wickerhamomyces ciferrii (Yeast) (Pichia ciferrii): GPD (Q9UVC0)
- Xanthobacter flavus: gap (P51009)
- Xenopus laevis (African clawed frog): gapdh (P51469)
- Yarrowia lipolytica (strain CLIB 122 / E 150) (Yeast) (Candida lipolytica): GPD (Q6CCU7)
- Zea mays (Maize): GAPC1 (P08735), GAPC2 (Q09054), GAPC3 (Q43247)
- Zygosaccharomyces rouxii (Yeast) (Saccharomyces rouxii): P08439
- Zymomonas mobilis subsp. mobilis (strain ATCC 31821 / ZM4 / CP4): gap (P09316)
